Pathway figure: Alzheimer’s Disease: An Update and Insights Into Pathophysiology
Paper: Alzheimer’s Disease: An Update and Insights Into Pathophysiology. Murtala Bello Abubakar, et al. Front Aging Neurosci. 2022;14:742408. PMC9006951, F2
Text mining of the figure suggests these Homo sapiens genes: PLG, MMP9, MMP3, COX17, GRID2IP, GFAP
Text mining of the figure suggests these Mus musculus genes: Plg, Mmp9, Mmp3, Cox17, Grid2ip, Gfap

Caption: Nerve growth factor (NGF) metabolic pathway in basal forebrain cholinergic neuron (BFCN) is mainly regulated by proteases involved in NGF maturation [tissue plasminogen activator (tPA), urokinase plasminogen activator (uPA), Plasminogen Activator Inhibitor 1 (PAI-1) and Neuroserpin)] and those involved in NGF degradation [matrix metalloproteinases (MMP9, MMP3) and tissue inhibitor of metalloproteinases 1 (TIMP-1)]. Plasmin is also responsible for proMMP-9 activation to MMP9. Extracellular signals (i.e., cytokines, hormones, and growth factor) bind to their ligands and activate Janus Kinase/signal transducer and activator of transcription (JAK/STAT). This causes dimerization of the two and allows them to be translocated to the nucleus for transcriptional response. Reactive Oxygen Species (ROS) is involved in JAK/STAT-induced Alzheimer. JAK/STAT inhibitor, folic acid and micropeptides (i.e., humorin and colivelin) attenuate JAK/STAT-induced Alzheimer. Increased astrocytes biomarker Glial fibrillary acidic protein (GFAP) and Genes were predominantly expressed on Astrocytes- STAT3-induced Alzheimer’s disease (Neurotrophic Receptor Tyrosine Kinase 3 (ntrk3), Cytochrome C Oxidase Copper Chaperone (COX17), and Grid2 Interacting Protein (Grid2ip). Decreased vascular endothelial growth factor (VEGF), endothelial nitric oxide synthase (eNOS) and apolipoprotein e4 (ApoE4) disrupt normal angiogenesis. Increased vascular risk factor, receptor for advanced glycation end products (RAGE) and reduced LDL-receptor related protein-1 (LRP-1) disrupt healthy tight junction. Disruption of normal angiogenesis and healthy tight junction allow Amyloid-Beta peptides efflux from vessels to brain parenchyma and promoting Amyloid-Beta plaques formation.
